pathway: Styrene degradation

ModelSEED model template for Gram-positive bacteria, version 7. Each reaction is followed by the functional roles that bring it into a model.

NADPH + O2 + H+ + 3-Hydroxyphenylacetate => H2O + NADP + Homogentisate (rxn01823; conditional)
Acrylamide <=> H2O + Vinyl cyanide (rxn03680; conditional)
2 H2O + Vinyl cyanide <=> NH3 + Acrylate (rxn03659; conditional)
Acetyl-CoA + H+ + Acrylate <=> Acetate + Acrylyl-CoA (rxn03799; conditional)
Acetate + Lactoyl-CoA <=> Acetyl-CoA + H+ + L-Lactate (rxn03798; conditional)
NADH + O2 + H+ + Styrene => NAD + Styrene cis-glycol (rxn03717; conditional)
NAD + Styrene cis-glycol <=> NADH + H+ + 3-Vinylcatechol (rxn03655; conditional)
O2 + 3-Vinylcatechol => H+ + 2-Hydroxy-6-oxoocta-2,4,7-trienoate (rxn03704; conditional)
H2O + 2-Hydroxy-6-oxoocta-2,4,7-trienoate <=> H+ + Acrylate + Oxopent-4-enoate (rxn03663; conditional)
NADH + O2 + H+ + 2-Hydroxyphenylacetate => H2O + NAD + Homogentisate (rxn03750; conditional)
H2O + Acrylamide => NH3 + Acrylate (rxn03839; conditional)
  requires: Aliphatic amidase amiE (EC 3.5.1.4)
2 H2O + H+ + Benzyl cyanide <=> NH3 + PACT (rxn07645; conditional)
H2O + Benzyl cyanide <=> 2-Phenylacetamide (rxn07644; conditional)